(2R,3R)-2,3,4-trihydroxybutanoate (cpd31726) in ModelSEED biochemistry

formula C4H7O5, charge -1, mass 135.096; SMILES O=C([O-])[C@H](O)[C@H](O)CO; InChIKey JPIJQSOTBSSVTP-PWNYCUMCSA-M

Synonyms: D-erythronate

MetaCyc CPD-19877; ChEBI 136591

Consumed in:
- ATP + (2R,3R)-2,3,4-trihydroxybutanoate <=> ADP + H+ + 4-Phosphoerythronate (rxn45198, EC 2.7.1.220)
- NAD + (2R,3R)-2,3,4-trihydroxybutanoate <=> NADH + H+ + (3R)-3,4-dihydroxy-2-oxobutanoate (rxn47795, EC 1.1.1.410)